# ZNF419 (zinc finger protein 419)

Organism: Homo sapiens
Source: HTRIdb
Content: experimentally verified transcription factor binding to human genes, grouped by technique and paper

Chromatin Immunoprecipitation, PMID 19340300 (1):
CDKN2A
